Receptor: ADGRB1
Organism: Homo sapiens
Protein name: Adhesion G protein-coupled receptor B1

Ligands in cell-cell communication lists:
- RTN4R (Reticulon-4 receptor): listed by CellChatDB v2, CellPhoneDB v5, ConnectomeDB2025, ICELLNET v2; ADGRB signalling; cell-cell contact; ligand-receptor; Adhesion GPCR; PMID 31462748, 30477585, 34758294
- ITGAV+ITGB5: listed by CellChatDB v2, ICELLNET v2, OmniPath ligrecextra; ADGRB signalling; cell-cell contact; Cell adhesion: Adhesion GPCR; PMID 31462748, 14980512, 28968187
- TAX1BP3 (Tax1-binding protein 3): listed by CellChatDB v2, CellPhoneDB v5, OmniPath ligrecextra; ADGRB signalling; cell-cell contact; Signaling by Thromboxane; ligand-receptor; PMID 31462748
- RTN4RL1 (Reticulon-4 receptor-like 1): listed by ConnectomeDB2025, ICELLNET v2; Adhesion GPCR; PMID 30477585, 34758294
- RTN4RL2 (Reticulon-4 receptor-like 2): listed by ConnectomeDB2025, ICELLNET v2; Adhesion GPCR; PMID 30477585, 34758294
- C1QA (Complement C1q subcomponent subunit A): listed by ConnectomeDB2025; PMID 32894219
- C1QB (Complement C1q subcomponent subunit B): listed by ConnectomeDB2025; PMID 32894219
- C1QC (Complement C1q subcomponent subunit C): listed by ConnectomeDB2025; PMID 32894219
- ITGB5+ITGAV: listed by CellPhoneDB v5; Signaling by Integrin; ligand-receptor
- PTDSS1 (Phosphatidylserine synthase 1): listed by Pavlicev 2017
- Phosphatidylserine: listed by MetaLinksDB; metabolite activation